Baclofen Drug Metabolism Action Pathway (SMP0142644, PW144312)

Organism: Homo sapiens
Category: Drug Action

Compounds and other labels in the diagram:
Baclofen